Complex: AURKA-MYCN complex
Species: Homo sapiens
Database: CORUM
Functions: nucleus; protein targeting to mitochondrion
Disease: In human neuroblastoma, amplification of the MYCN gene predicts poor prognosis and resistance to therapy. Aurora A is a protein that binds to and stabilizes N-Myc.
Cell line: SH-EP cells
Purification: coimmunoprecipitation
Reference: PMID 19111882

Subunits (2):
- AURKA (aurora kinase A): Aurora kinase A
- MYCN (MYCN proto-oncogene, bHLH transcription factor): N-myc proto-oncogene protein
